Possible Mus musculus genes, matched automatically to the figure's text: ag, Cd28, Cd4

Caption: Inflammation in the ischemic brain. (1) Antigen (Ag) released by damaged neurons is ingested and processed by dendritic cells (DCs), then stimulates T cell activation (take CD4+ T cells as an example, CD4 T cells are activated by MHC II–peptide–TCR and CD28-B7). Activated T cells secrete pro-inflammatory factors and chemokines to participate in the inflammatory response. (2) Neurons are exposed to new epitopes after necrosis, which can be recognized by natural immunoglobulin IgM in brain tissue, thereby activating the classical pathway of the complement system and forming a membrane attack complex (MAC) eventually. Then cellular contents are released extracellularly by MAC, which exacerbates the inflammatory response. (3) Injured neurons release DAMPs to activate microglia and participate in the inflammatory response. (4) Chemokines secreted by microglia and other inflammatory cells promote peripheral phagocytes, neutrophils, CD4+T cells, CD8+T cells, and γδT cells to migrate toward CNS.
Paper: Ischemic stroke: From pathological mechanisms to neuroprotective strategies. Yang Jiang, et al. Front Neurol. 2022;13:1013083. PMC9681807, F1
Pathway figure: Ischemic stroke: From pathological mechanisms to neuroprotective strategies
